A compound

Properties:
Formula: C27H44O3
Exact mass: 416.3290
Mol weight: 416.64

Reactions:
UDP-glucose + this compound <=> UDP + Asparagoside A (R04359, EC 2.4.1.193)

Classification:
Compounds with biological roles > Steroids > 27-Carbon atoms > Spirostan derivatives
Lipids > ST  Sterol lipids > ST01 Sterols > ST0108 Spirostanols and derivatives
Phytochemical compounds > Terpenoids > Steroids > Spirostan

The compound described above: Sarsasapogenin
KEGG compound C03963
Also called: (25S)-5beta-Spirostan-3beta-ol

Cross-references:
CAS: 126-19-2
PubChem: 6684
ChEBI: 15578
LIPIDMAPS: LMST01080007
KNApSAcK: C00003590
J-GLOBAL: J5.383J
